Organism: Saccharomyces cerevisiae S288C
Source: Gene Ontology annotations (SGD)

Activated targets (1):
- RTG3 (S000000199), Rtg3p: target of transcription coactivator activity, physical interaction, PMID 9867831

Repressed targets (2):
- RFX1 (S000004166), Rfx1p: target of transcription corepressor activity, physical interaction, PMID 9741624
- ENA1 (S000002447), Na(+)/Li(+)-exporting P-type ATPase ENA1: target of negative regulation of transcription by RNA polymerase II, mutant phenotype, PMID 9858577

Regulon: CYC8 regulon
Regulator gene: S000000316, transcription regulator CYC8
